Equation: phenol + S-adenosyl-L-methionine = anisole + S-adenosyl-L-homocysteine + H(+)
Left side:
- phenol: CHEBI:15882; formula C6H6O, charge 0; SMILES Oc1ccccc1
- S-adenosyl-L-methionine [S-adenosyl-L-methionine zwitterion]: CHEBI:59789; formula C15H23N6O5S, charge 1; SMILES C[S+](CC[C@H]([NH3+])C(=O)[O-])C[C@H]1O[C@@H](n2cnc3c(N)ncnc32)[C@H](O)[C@@H]1O
Right side:
- anisole: CHEBI:16579; formula C7H8O, charge 0; SMILES COc1ccccc1
- S-adenosyl-L-homocysteine [S-adenosyl-L-homocysteine zwitterion]: CHEBI:57856; formula C14H20N6O5S, charge 0; SMILES Nc1ncnc2c1ncn2[C@@H]1O[C@H](CSCC[C@H]([NH3+])C(=O)[O-])[C@@H](O)[C@H]1O
- H(+) [hydron]: CHEBI:15378; formula H, charge 1; SMILES [H+]
Reaction SMILES (left to right): OC1=CC=CC=C1.C[S+](CC[C@H]([NH3+])C(=O)[O-])C[C@H]1O[C@@H](N2C=NC3=C2N=CN=C3N)[C@H](O)[C@@H]1O>>COC1=CC=CC=C1.NC1=NC=NC2=C1N=CN2[C@@H]1O[C@H](CSCC[C@H]([NH3+])C(=O)[O-])[C@@H](O)[C@H]1O.[H+]
Status: approved, chemically balanced.

Literature: PMID:5657870

Enzyme classification: EC 2.1.1.25, phenol O-methyltransferase
Gene Ontology function: GO:0030736 phenol O-methyltransferase activity
Cross-references: MetaCyc PHENOL-O-METHYLTRANSFERASE-RXN; KEGG R03410
Rhea entry RHEA:14809.
